Deacylation: reactions of human microbiome metabolites

Source: MiMeDB, the Microbial Metabolites Database

Reactions (main precursor => main product):
CL(16:0/18:0/18:1(9Z)/18:1(9Z)) => 2-MLCL(16:0/0:0/18:1(9Z)/18:1(9Z)); enzyme: Cardiolipin-specific deacylase 1, mitochondrial; found in 2 microbes, among them Saccharomyces cerevisiae, Schizosaccharomyces pombe; source RHEA
CL(16:0/18:0/18:1(9Z)/20:0) => 2-MLCL(16:0/0:0/18:1(9Z)/20:0); enzyme: Cardiolipin-specific deacylase 1, mitochondrial; found in 2 microbes, among them Saccharomyces cerevisiae, Schizosaccharomyces pombe; source RHEA
CL(16:0/18:0/18:1(9Z)/20:1(11Z)) => 2-MLCL(16:0/0:0/18:1(9Z)/20:1(11Z)); enzyme: Cardiolipin-specific deacylase 1, mitochondrial; found in 2 microbes, among them Saccharomyces cerevisiae, Schizosaccharomyces pombe; source RHEA
CL(16:0/18:0/18:1(9Z)/20:1(13Z)) => 2-MLCL(16:0/0:0/18:1(9Z)/20:1(13Z)); enzyme: Cardiolipin-specific deacylase 1, mitochondrial; found in 2 microbes, among them Saccharomyces cerevisiae, Schizosaccharomyces pombe; source RHEA
CL(16:0/18:1(11Z)/16:0/18:1(11Z)) => 2-MLCL(16:0/0:0/16:0/18:1(11Z)); enzyme: Cardiolipin-specific deacylase 1, mitochondrial; found in 2 microbes, among them Saccharomyces cerevisiae, Schizosaccharomyces pombe; source RHEA
CL(16:0/18:1(11Z)/16:0/18:1(9Z)) => 2-MLCL(16:0/18:1(11Z)/16:0/0:0); enzyme: Cardiolipin-specific deacylase 1, mitochondrial; found in 2 microbes, among them Saccharomyces cerevisiae, Schizosaccharomyces pombe; source RHEA
CL(16:0/18:1(11Z)/18:1(11Z)/18:1(11Z)) => 2-MLCL(16:0/0:0/18:1(11Z)/18:1(11Z)); enzyme: Cardiolipin-specific deacylase 1, mitochondrial; found in 2 microbes, among them Saccharomyces cerevisiae, Schizosaccharomyces pombe; source RHEA
CL(16:0/18:1(11Z)/18:1(11Z)/18:1(9Z)) => 2-MLCL(16:0/0:0/18:1(11Z)/18:1(9Z)); enzyme: Cardiolipin-specific deacylase 1, mitochondrial; found in 2 microbes, among them Saccharomyces cerevisiae, Schizosaccharomyces pombe; source RHEA
CL(16:0/18:1(11Z)/18:1(11Z)/20:0) => 2-MLCL(16:0/0:0/18:1(11Z)/20:0); enzyme: Cardiolipin-specific deacylase 1, mitochondrial; found in 2 microbes, among them Saccharomyces cerevisiae, Schizosaccharomyces pombe; source RHEA
CL(16:0/18:1(11Z)/18:1(11Z)/20:1(11Z)) => 2-MLCL(16:0/0:0/18:1(11Z)/20:1(11Z)); enzyme: Cardiolipin-specific deacylase 1, mitochondrial; found in 2 microbes, among them Saccharomyces cerevisiae, Schizosaccharomyces pombe; source RHEA
CL(16:0/18:1(11Z)/18:1(11Z)/20:1(13Z)) => 2-MLCL(16:0/0:0/18:1(11Z)/20:1(13Z)); enzyme: Cardiolipin-specific deacylase 1, mitochondrial; found in 2 microbes, among them Saccharomyces cerevisiae, Schizosaccharomyces pombe; source RHEA
CL(16:0/18:1(11Z)/18:1(9Z)/18:1(11Z)) => 2-MLCL(16:0/0:0/18:1(9Z)/18:1(11Z)); enzyme: Cardiolipin-specific deacylase 1, mitochondrial; found in 2 microbes, among them Saccharomyces cerevisiae, Schizosaccharomyces pombe; source RHEA
CL(16:0/18:1(11Z)/18:1(9Z)/18:1(9Z)) => 2-MLCL(16:0/0:0/18:1(9Z)/18:1(9Z)); enzyme: Cardiolipin-specific deacylase 1, mitochondrial; found in 2 microbes, among them Saccharomyces cerevisiae, Schizosaccharomyces pombe; source RHEA
CL(16:0/18:1(11Z)/18:1(9Z)/20:0) => 2-MLCL(16:0/0:0/18:1(9Z)/20:0); enzyme: Cardiolipin-specific deacylase 1, mitochondrial; found in 2 microbes, among them Saccharomyces cerevisiae, Schizosaccharomyces pombe; source RHEA
CL(16:0/18:1(11Z)/18:1(9Z)/20:1(11Z)) => 2-MLCL(16:0/0:0/18:1(9Z)/20:1(11Z)); enzyme: Cardiolipin-specific deacylase 1, mitochondrial; found in 2 microbes, among them Saccharomyces cerevisiae, Schizosaccharomyces pombe; source RHEA
CL(16:0/18:1(11Z)/18:1(9Z)/20:1(13Z)) => 2-MLCL(16:0/0:0/18:1(9Z)/20:1(13Z)); enzyme: Cardiolipin-specific deacylase 1, mitochondrial; found in 2 microbes, among them Saccharomyces cerevisiae, Schizosaccharomyces pombe; source RHEA
CL(16:0/18:1(9Z)/14:0/14:0) => 2-MLCL(16:0/0:0/14:0/14:0); enzyme: Cardiolipin-specific deacylase 1, mitochondrial; found in 2 microbes, among them Saccharomyces cerevisiae, Schizosaccharomyces pombe; source RHEA
CL(16:0/18:1(9Z)/14:0/16:0) => 2-MLCL(16:0/0:0/14:0/14:0); enzyme: Cardiolipin-specific deacylase 1, mitochondrial; found in 2 microbes, among them Saccharomyces cerevisiae, Schizosaccharomyces pombe; source RHEA
CL(16:0/18:1(9Z)/14:0/18:1(9Z)) => 2-MLCL(16:0/0:0/14:0/18:1(9Z)); enzyme: Cardiolipin-specific deacylase 1, mitochondrial; found in 2 microbes, among them Saccharomyces cerevisiae, Schizosaccharomyces pombe; source RHEA
CL(16:0/18:1(9Z)/16:0/14:0) => 2-MLCL(16:0/18:1(9Z)/16:0/0:0); enzyme: Cardiolipin-specific deacylase 1, mitochondrial; found in 2 microbes, among them Saccharomyces cerevisiae, Schizosaccharomyces pombe; source RHEA
CL(16:0/18:1(9Z)/16:0/17:0cycw7c) => 2-MLCL(16:0/18:1(9Z)/16:0/0:0); enzyme: Cardiolipin-specific deacylase 1, mitochondrial; found in 2 microbes, among them Saccharomyces cerevisiae, Schizosaccharomyces pombe; source RHEA
CL(16:0/18:1(9Z)/16:0/18:1(11Z)) => 2-MLCL(16:0/0:0/16:0/18:1(11Z)); enzyme: Cardiolipin-specific deacylase 1, mitochondrial; found in 2 microbes, among them Saccharomyces cerevisiae, Schizosaccharomyces pombe; source RHEA
CL(16:0/18:1(9Z)/16:0/18:1(9Z)) => 2-MLCL(16:0/0:0/16:0/18:1(9Z)); enzyme: Cardiolipin-specific deacylase 1, mitochondrial; found in 2 microbes, among them Saccharomyces cerevisiae, Schizosaccharomyces pombe; source RHEA
CL(16:0/18:1(9Z)/16:0/19:0cycv8c) => 2-MLCL(16:0/18:1(9Z)/16:0/0:0); enzyme: Cardiolipin-specific deacylase 1, mitochondrial; found in 2 microbes, among them Saccharomyces cerevisiae, Schizosaccharomyces pombe; source RHEA
CL(16:0/18:1(9Z)/16:1(9Z)/16:1(9Z)) => 2-MLCL(16:0/0:0/16:1(9Z)/16:1(9Z)); enzyme: Cardiolipin-specific deacylase 1, mitochondrial; found in 2 microbes, among them Saccharomyces cerevisiae, Schizosaccharomyces pombe; source RHEA
CL(16:0/18:1(9Z)/16:1(9Z)/18:1(9Z)) => 2-MLCL(16:0/0:0/16:1(9Z)/18:1(9Z)); enzyme: Cardiolipin-specific deacylase 1, mitochondrial; found in 2 microbes, among them Saccharomyces cerevisiae, Schizosaccharomyces pombe; source RHEA
CL(16:0/18:1(9Z)/17:0cycw7c/16:0) => 2-MLCL(16:0/18:1(9Z)/17:0cycw7c/0:0); enzyme: Cardiolipin-specific deacylase 1, mitochondrial; found in 2 microbes, among them Saccharomyces cerevisiae, Schizosaccharomyces pombe; source RHEA
CL(16:0/18:1(9Z)/17:0cycw7c/17:0cycw7c) => 2-MLCL(16:0/18:1(9Z)/17:0cycw7c/0:0); enzyme: Cardiolipin-specific deacylase 1, mitochondrial; found in 2 microbes, among them Saccharomyces cerevisiae, Schizosaccharomyces pombe; source RHEA
CL(16:0/18:1(9Z)/17:0cycw7c/18:1(9Z)) => 2-MLCL(16:0/18:1(9Z)/17:0cycw7c/0:0); enzyme: Cardiolipin-specific deacylase 1, mitochondrial; found in 2 microbes, among them Saccharomyces cerevisiae, Schizosaccharomyces pombe; source RHEA
CL(16:0/18:1(9Z)/18:1(11Z)/18:1(11Z)) => 2-MLCL(16:0/0:0/18:1(11Z)/18:1(11Z)); enzyme: Cardiolipin-specific deacylase 1, mitochondrial; found in 2 microbes, among them Saccharomyces cerevisiae, Schizosaccharomyces pombe; source RHEA
CL(16:0/18:1(9Z)/18:1(11Z)/18:1(9Z)) => 2-MLCL(16:0/0:0/18:1(11Z)/18:1(9Z)); enzyme: Cardiolipin-specific deacylase 1, mitochondrial; found in 2 microbes, among them Saccharomyces cerevisiae, Schizosaccharomyces pombe; source RHEA
CL(16:0/18:1(9Z)/18:1(11Z)/20:0) => 2-MLCL(16:0/0:0/18:1(11Z)/20:0); enzyme: Cardiolipin-specific deacylase 1, mitochondrial; found in 2 microbes, among them Saccharomyces cerevisiae, Schizosaccharomyces pombe; source RHEA
CL(16:0/18:1(9Z)/18:1(11Z)/20:1(11Z)) => 2-MLCL(16:0/0:0/18:1(11Z)/20:1(11Z)); enzyme: Cardiolipin-specific deacylase 1, mitochondrial; found in 2 microbes, among them Saccharomyces cerevisiae, Schizosaccharomyces pombe; source RHEA
CL(16:0/18:1(9Z)/18:1(11Z)/20:1(13Z)) => 2-MLCL(16:0/0:0/18:1(11Z)/20:1(13Z)); enzyme: Cardiolipin-specific deacylase 1, mitochondrial; found in 2 microbes, among them Saccharomyces cerevisiae, Schizosaccharomyces pombe; source RHEA
CL(16:0/18:1(9Z)/18:1(9Z)/14:0) => 2-MLCL(16:0/0:0/18:1(9Z)/14:0); enzyme: Cardiolipin-specific deacylase 1, mitochondrial; found in 2 microbes, among them Saccharomyces cerevisiae, Schizosaccharomyces pombe; source RHEA
CL(16:0/18:1(9Z)/18:1(9Z)/16:0) => 2-MLCL(16:0/0:0/18:1(9Z)/16:0); enzyme: Cardiolipin-specific deacylase 1, mitochondrial; found in 2 microbes, among them Saccharomyces cerevisiae, Schizosaccharomyces pombe; source RHEA
CL(16:0/18:1(9Z)/18:1(9Z)/16:1(9Z)) => 2-MLCL(16:0/0:0/18:1(9Z)/16:1(9Z)); enzyme: Cardiolipin-specific deacylase 1, mitochondrial; found in 2 microbes; source RHEA
CL(16:0/18:1(9Z)/18:1(9Z)/17:0cycw7c) => 2-MLCL(16:0/0:0/18:1(9Z)/17:0cycw7c); enzyme: Cardiolipin-specific deacylase 1, mitochondrial; found in 2 microbes, among them Saccharomyces cerevisiae, Schizosaccharomyces pombe; source RHEA
CL(16:0/18:1(9Z)/18:1(9Z)/18:1(11Z)) => 2-MLCL(16:0/0:0/18:1(9Z)/18:1(11Z)); enzyme: Cardiolipin-specific deacylase 1, mitochondrial; found in 2 microbes, among them Saccharomyces cerevisiae, Schizosaccharomyces pombe; source RHEA
CL(16:0/18:1(9Z)/18:1(9Z)/18:1(9Z)) => 2-MLCL(16:0/0:0/18:1(9Z)/18:1(9Z)); enzyme: Cardiolipin-specific deacylase 1, mitochondrial; found in 2 microbes, among them Saccharomyces cerevisiae, Schizosaccharomyces pombe; source RHEA
CL(16:0/18:1(9Z)/18:1(9Z)/19:0cycv8c) => 2-MLCL(16:0/0:0/18:1(9Z)/19:0cycv8c); enzyme: Cardiolipin-specific deacylase 1, mitochondrial; found in 2 microbes, among them Saccharomyces cerevisiae, Schizosaccharomyces pombe; source RHEA
CL(16:0/18:1(9Z)/18:1(9Z)/20:0) => 2-MLCL(16:0/0:0/18:1(9Z)/20:0); enzyme: Cardiolipin-specific deacylase 1, mitochondrial; found in 2 microbes, among them Saccharomyces cerevisiae, Schizosaccharomyces pombe; source RHEA
CL(16:0/18:1(9Z)/18:1(9Z)/20:1(11Z)) => 2-MLCL(16:0/0:0/18:1(9Z)/20:1(11Z)); enzyme: Cardiolipin-specific deacylase 1, mitochondrial; found in 2 microbes, among them Saccharomyces cerevisiae, Schizosaccharomyces pombe; source RHEA
CL(16:0/18:1(9Z)/18:1(9Z)/20:1(13Z)) => 2-MLCL(16:0/0:0/18:1(9Z)/20:1(13Z)); enzyme: Cardiolipin-specific deacylase 1, mitochondrial; found in 2 microbes, among them Saccharomyces cerevisiae, Schizosaccharomyces pombe; source RHEA
CL(16:0/18:1(9Z)/19:0cycv8c/16:0) => 2-MLCL(16:0/18:1(9Z)/19:0cycv8c/0:0); enzyme: Cardiolipin-specific deacylase 1, mitochondrial; found in 2 microbes, among them Saccharomyces cerevisiae, Schizosaccharomyces pombe; source RHEA
CL(16:0/18:1(9Z)/19:0cycv8c/18:1(9Z)) => 2-MLCL(16:0/18:1(9Z)/19:0cycv8c/0:0); enzyme: Cardiolipin-specific deacylase 1, mitochondrial; found in 2 microbes, among them Saccharomyces cerevisiae, Schizosaccharomyces pombe; source RHEA
CL(16:0/18:1(9Z)/19:0cycv8c/19:0cycv8c) => 2-MLCL(16:0/18:1(9Z)/19:0cycv8c/0:0); enzyme: Cardiolipin-specific deacylase 1, mitochondrial; found in 2 microbes, among them Saccharomyces cerevisiae, Schizosaccharomyces pombe; source RHEA
CL(16:0/19:0cycv8c/14:0/14:0) => 2-MLCL(16:0/19:0cycv8c/14:0/0:0); enzyme: Cardiolipin-specific deacylase 1, mitochondrial; found in 2 microbes, among them Saccharomyces cerevisiae, Schizosaccharomyces pombe; source RHEA
CL(16:0/19:0cycv8c/14:0/16:0) => 2-MLCL(16:0/19:0cycv8c/14:0/0:0); enzyme: Cardiolipin-specific deacylase 1, mitochondrial; found in 2 microbes, among them Saccharomyces cerevisiae, Schizosaccharomyces pombe; source RHEA
CL(16:0/19:0cycv8c/14:0/19:0cycv8c) => 2-MLCL(16:0/19:0cycv8c/14:0/0:0); enzyme: Cardiolipin-specific deacylase 1, mitochondrial; found in 2 microbes, among them Saccharomyces cerevisiae, Schizosaccharomyces pombe; source RHEA
CL(16:0/19:0cycv8c/16:0/14:0) => 2-MLCL(16:0/0:0/16:0/14:0); enzyme: Cardiolipin-specific deacylase 1, mitochondrial; found in 2 microbes, among them Saccharomyces cerevisiae, Schizosaccharomyces pombe; source RHEA
CL(16:0/19:0cycv8c/16:0/17:0cycw7c) => 2-MLCL(16:0/19:0cycv8c/16:0/0:0); enzyme: Cardiolipin-specific deacylase 1, mitochondrial; found in 2 microbes, among them Saccharomyces cerevisiae, Schizosaccharomyces pombe; source RHEA
CL(16:0/19:0cycv8c/16:1(9Z)/16:1(9Z)) => 2-MLCL(16:0/0:0/16:1(9Z)/16:1(9Z)); enzyme: Cardiolipin-specific deacylase 1, mitochondrial; found in 2 microbes, among them Saccharomyces cerevisiae, Schizosaccharomyces pombe; source RHEA
CL(16:0/19:0cycv8c/16:1(9Z)/19:0cycv8c) => 2-MLCL(16:0/19:0cycv8c/16:1(9Z)/0:0); enzyme: Cardiolipin-specific deacylase 1, mitochondrial; found in 2 microbes, among them Saccharomyces cerevisiae, Schizosaccharomyces pombe; source RHEA
CL(16:0/19:0cycv8c/17:0cycw7c/16:0) => 2-MLCL(16:0/19:0cycv8c/17:0cycw7c/0:0); enzyme: Cardiolipin-specific deacylase 1, mitochondrial; found in 2 microbes, among them Saccharomyces cerevisiae, Schizosaccharomyces pombe; source RHEA
CL(16:0/19:0cycv8c/17:0cycw7c/17:0cycw7c) => 2-MLCL(16:0/19:0cycv8c/17:0cycw7c/0:0); enzyme: Cardiolipin-specific deacylase 1, mitochondrial; found in 2 microbes, among them Saccharomyces cerevisiae, Schizosaccharomyces pombe; source RHEA
CL(16:0/19:0cycv8c/17:0cycw7c/19:0cycv8c) => 2-MLCL(16:0/19:0cycv8c/17:0cycw7c/0:0); enzyme: Cardiolipin-specific deacylase 1, mitochondrial; found in 2 microbes, among them Saccharomyces cerevisiae, Schizosaccharomyces pombe; source RHEA
CL(16:0/19:0cycv8c/18:1(9Z)/18:1(9Z)) => 2-MLCL(16:0/0:0/18:1(9Z)/18:1(9Z)); enzyme: Cardiolipin-specific deacylase 1, mitochondrial; found in 2 microbes, among them Saccharomyces cerevisiae, Schizosaccharomyces pombe; source RHEA
CL(16:0/19:0cycv8c/18:1(9Z)/19:0cycv8c) => 2-MLCL(16:0/0:0/18:1(9Z)/19:0cycv8c); enzyme: Cardiolipin-specific deacylase 1, mitochondrial; found in 2 microbes, among them Saccharomyces cerevisiae, Schizosaccharomyces pombe; source RHEA
CL(16:0/19:0cycv8c/19:0cycv8c/14:0) => 2-MLCL(16:0/19:0cycv8c/19:0cycv8c/0:0); enzyme: Cardiolipin-specific deacylase 1, mitochondrial; found in 2 microbes, among them Saccharomyces cerevisiae, Schizosaccharomyces pombe; source RHEA
CL(16:0/19:0cycv8c/19:0cycv8c/16:1(9Z)) => 2-MLCL(16:0/19:0cycv8c/19:0cycv8c/0:0); enzyme: Cardiolipin-specific deacylase 1, mitochondrial; found in 2 microbes, among them Saccharomyces cerevisiae, Schizosaccharomyces pombe; source RHEA
CL(16:0/19:0cycv8c/19:0cycv8c/17:0cycw7c) => 2-MLCL(16:0/19:0cycv8c/19:0cycv8c/0:0); enzyme: Cardiolipin-specific deacylase 1, mitochondrial; found in 2 microbes, among them Saccharomyces cerevisiae, Schizosaccharomyces pombe; source RHEA
CL(16:0/19:0cycv8c/19:0cycv8c/18:1(9Z)) => 2-MLCL(16:0/0:0/19:0cycv8c/18:1(9Z)); enzyme: Cardiolipin-specific deacylase 1, mitochondrial; found in 2 microbes, among them Saccharomyces cerevisiae, Schizosaccharomyces pombe; source RHEA
CL(16:0/20:0/16:0/20:0) => 2-MLCL(16:0/0:0/16:0/20:0); enzyme: Cardiolipin-specific deacylase 1, mitochondrial; found in 2 microbes, among them Saccharomyces cerevisiae, Schizosaccharomyces pombe; source RHEA
CL(16:0/20:1(11Z)/16:0/20:1(11Z)) => 2-MLCL(16:0/0:0/16:0/20:1(11Z)); enzyme: Cardiolipin-specific deacylase 1, mitochondrial; found in 2 microbes, among them Saccharomyces cerevisiae, Schizosaccharomyces pombe; source RHEA
CL(16:0/20:1(11Z)/16:0/20:1(13Z)) => 2-MLCL(16:0/20:1(13Z)/16:0/0:0); enzyme: Cardiolipin-specific deacylase 1, mitochondrial; found in 2 microbes, among them Saccharomyces cerevisiae, Schizosaccharomyces pombe; source RHEA
CL(16:0/20:1(13Z)/16:0/20:1(11Z)) => 2-MLCL(16:0/20:1(13Z)/16:0/0:0); enzyme: Cardiolipin-specific deacylase 1, mitochondrial; found in 2 microbes, among them Saccharomyces cerevisiae, Schizosaccharomyces pombe; source RHEA
CL(16:0/20:1(13Z)/16:0/20:1(13Z)) => 2-MLCL(16:0/0:0/16:0/20:1(13Z)); enzyme: Cardiolipin-specific deacylase 1, mitochondrial; found in 2 microbes, among them Saccharomyces cerevisiae, Schizosaccharomyces pombe; source RHEA
CL(16:1(11Z)/16:1(11Z)/16:1(11Z)/16:1(11Z)) => 2-MLCL(16:1(11Z)/0:0/16:1(11Z)/16:1(11Z)); enzyme: Cardiolipin-specific deacylase 1, mitochondrial; found in 2 microbes, among them Saccharomyces cerevisiae, Schizosaccharomyces pombe; source RHEA
CL(16:1(11Z)/16:1(11Z)/16:1(11Z)/16:1(9Z)) => 2-MLCL(16:1(11Z)/16:1(11Z)/16:1(11Z)/0:0); enzyme: Cardiolipin-specific deacylase 1, mitochondrial; found in 2 microbes, among them Saccharomyces cerevisiae, Schizosaccharomyces pombe; source RHEA
CL(16:1(11Z)/16:1(11Z)/16:1(11Z)/18:0) => 2-MLCL(16:1(11Z)/0:0/16:1(11Z)/18:0); enzyme: Cardiolipin-specific deacylase 1, mitochondrial; found in 2 microbes, among them Saccharomyces cerevisiae, Schizosaccharomyces pombe; source RHEA
CL(16:1(11Z)/16:1(11Z)/16:1(11Z)/18:1(11Z)) => 2-MLCL(16:1(11Z)/0:0/16:1(11Z)/18:1(11Z)); enzyme: Cardiolipin-specific deacylase 1, mitochondrial; found in 2 microbes, among them Saccharomyces cerevisiae, Schizosaccharomyces pombe; source RHEA
CL(16:1(11Z)/16:1(11Z)/16:1(11Z)/18:1(9Z)) => 2-MLCL(16:1(11Z)/0:0/16:1(11Z)/18:1(9Z)); enzyme: Cardiolipin-specific deacylase 1, mitochondrial; found in 2 microbes, among them Saccharomyces cerevisiae, Schizosaccharomyces pombe; source RHEA
CL(16:1(11Z)/16:1(11Z)/16:1(11Z)/20:0) => 2-MLCL(16:1(11Z)/0:0/16:1(11Z)/20:0); enzyme: Cardiolipin-specific deacylase 1, mitochondrial; found in 2 microbes, among them Saccharomyces cerevisiae, Schizosaccharomyces pombe; source RHEA
CL(16:1(11Z)/16:1(11Z)/16:1(11Z)/20:1(11Z)) => 2-MLCL(16:1(11Z)/20:1(11Z)/16:1(11Z)/0:0); enzyme: Cardiolipin-specific deacylase 1, mitochondrial; found in 2 microbes, among them Saccharomyces cerevisiae, Schizosaccharomyces pombe; source RHEA
CL(16:1(11Z)/16:1(11Z)/16:1(11Z)/20:1(13Z)) => 2-MLCL(16:1(11Z)/20:1(13Z)/16:1(11Z)/0:0); enzyme: Cardiolipin-specific deacylase 1, mitochondrial; found in 2 microbes, among them Saccharomyces cerevisiae, Schizosaccharomyces pombe; source RHEA
CL(16:1(11Z)/16:1(11Z)/16:1(11Z)/22:0) => 2-MLCL(16:1(11Z)/0:0/16:1(11Z)/22:0); enzyme: Cardiolipin-specific deacylase 1, mitochondrial; found in 2 microbes, among them Saccharomyces cerevisiae, Schizosaccharomyces pombe; source RHEA
CL(16:1(11Z)/16:1(11Z)/16:1(11Z)/22:1(11Z)) => 2-MLCL(16:1(11Z)/0:0/16:1(11Z)/22:1(11Z)); enzyme: Cardiolipin-specific deacylase 1, mitochondrial; found in 2 microbes, among them Saccharomyces cerevisiae, Schizosaccharomyces pombe; source RHEA
CL(16:1(11Z)/16:1(11Z)/16:1(11Z)/22:1(9Z)) => 2-MLCL(16:1(11Z)/0:0/16:1(11Z)/22:1(9Z)); enzyme: Cardiolipin-specific deacylase 1, mitochondrial; found in 2 microbes, among them Saccharomyces cerevisiae, Schizosaccharomyces pombe; source RHEA
CL(16:1(11Z)/16:1(11Z)/16:1(11Z)/24:0) => 2-MLCL(16:1(11Z)/0:0/16:1(11Z)/24:0); enzyme: Cardiolipin-specific deacylase 1, mitochondrial; found in 2 microbes, among them Saccharomyces cerevisiae, Schizosaccharomyces pombe; source RHEA